Inhibition of voltage-gated sodium channels leading to decreased cognition
Adverse outcome pathway 489, AOP-Wiki. Short name: Voltage-gated sodium channels and DNT

Events in order:
1. Molecular initiating event: Binding to voltage-gated sodium channel [molecular level]
2. Key event: Disruption of sodium channel gating kinetics [cellular level]
3. Key event: Decreased, oligodendrocyte differentiation [cellular level]
4. Key event: Hypomyelination [tissue level]
5. Key event: Altered, white brain matter [tissue level]
6. Adverse outcome: Cognitive function, decreased [individual level]

Prototypical stressors: Deltamethrin

Taxa (evidence): human
Life stages: During brain development

Evidence for chemical initiation (Binding to voltage-gated sodium channel):
Due to their importance in neurons, sodium channels are known molecular targets of neurotoxins and neurotoxicants (Wakeling et al., 2012). There is strong evidence implicating the voltage-sensitive sodium channel as the principal site of insecticidal action of pyrethroids, which has led to extensive studies of the action of pyrethroids on mammalian sodium channels. Binding studies using radioactive pyrethroid demonstrated specific binding of the pyrethroid to rat brain VGSC α subunits (Trainer et al., 1997).

Regulatory relevance (Cognitive function, decreased):
A prime example of impairments in cognitive function as the adverse outcome for regulatory action is developmental lead exposure and IQ function in children (Bellinger, 2012). In addition, testing for the impact of chemical exposures on cognitive function, often including spatially-mediated behaviors, is an integral part of both EPA and OECD developmental neurotoxicity guidelines (USEPA, 1998; OECD, 2007).

Known modulating factors:
Modulating Factor (MF) | Influence or Outcome | KER(s) involved
| |

References:
Klose et al. 2022 DOI 10.1007/S10565-022-09730-4 https://link.springer.com/article/10.1007/s10565-022-09730-4
EFSA 2021 DOI https://doi.org/10.2903/j.efsa.2021.6599